ERK cascade ( VEGF signaling pathway )
Source: INOH, through Pathway Commons. Organism: Homo sapiens.
The pairs below are inferred automatically from reactions and complexes. Any citations are for those, not for the pair itself. Where INOH names a whole class, such as kinases, every member is listed, tested or not.

Binary relations derived from the pathway's reactions:
MAP2K1 changes the state of MAPK1 [PMID 1330321, 1381507, 3287375, 7559390, 7651428, 7898932 and 983 more]; MAPK3 [PMID 1330321, 1381507, 1835084, 3287375, 7535768, 7559390 and 1109 more].
MAP2K2 changes the state of MAPK1 [PMID 1330321, 1381507, 3287375, 7559390, 7651428, 7898932 and 154 more]; MAPK3 [PMID 1330321, 1381507, 1835084, 3287375, 7535768, 7559390 and 1099 more].
Each of MAPK1, MAPK3 changes the state of ELK1 [PMID 7588619, 7889942, 8007980, 8262053, 8386592, 8477450 and 45 more].
MAP2K1 controls phosphorylation of MAPK1 [PMID 1330321, 1381507, 7559390, 7651428, 7898932, 7992057 and 938 more]; MAPK3 [PMID 1330321, 1381507, 1835084, 7535768, 7559390, 7651428 and 1060 more].
MAP2K2 controls phosphorylation of MAPK1 [PMID 1330321, 1381507, 7559390, 7651428, 7898932, 7992057 and 110 more]; MAPK3 [PMID 1330321, 1381507, 1835084, 7535768, 7559390, 7651428 and 1059 more].
Each of MAPK1, MAPK3 controls phosphorylation of ELK1 [PMID 7588619, 7889942, 8007980, 8262053, 8386592, 8477450 and 42 more].

Genes (5): ELK1, MAP2K1, MAP2K2, MAPK1, MAPK3